MNXR158677: Acyl Coenzyme A Oxidase

Reaction: (13Z)-docosenoyl-CoA + O2 = (2E,13Z)-docosadienoyl-CoA + H2O2
Mass and charge balanced.
Compounds:
- (13Z)-docosenoyl-CoA (MNXM1103851; chebi:74068), C43H72N7O17P3S, charge -4, SMILES CCCCCCCC/C=C\CCCCCCCCCCCC(=O)SCCNC(=O)CCNC(=O)[C@H](O)C(C)(C)COP(=O)([O-])OP(=O)([O-])OC[C@H]1O[C@@H](N2C=NC3=C2N=CN=C3N)[C@H](O)[C@@H]1OP(=O)([O-])[O-]
- O2 (MNXM735438; chebi:15379), O2, charge 0, SMILES O=O
- (2E,13Z)-docosadienoyl-CoA (MNXM145968; chebi:76391), C43H70N7O17P3S, charge -4, SMILES CCCCCCCC/C=C\CCCCCCCCC/C=C/C(=O)SCCNC(=O)CCNC(=O)[C@H](O)C(C)(C)COP(=O)([O-])OP(=O)([O-])OC[C@H]1O[C@@H](N2C=NC3=C2N=CN=C3N)[C@H](O)[C@@H]1OP(=O)([O-])[O-]
- H2O2 (MNXM732620; chebi:16240), H2O2, charge 0, SMILES [H]OO[H]

The same reaction in each source database:
- BiGG HMR_3334 (Acyl Coenzyme A Oxidase): Hydrogen peroxide + Trans,cis-2,13-docosadienoyl-CoA = O2 O2 + Cis-13-docosenoyl-CoA
- VMH HMR_3334: O2 + cis-13-docosenoyl-CoA => Hydrogen peroxide + trans,cis-2,13-docosadienoyl-CoA
